HS6ST2 (Homo sapiens): relations recorded in Recon X
The pairs below are inferred automatically from reactions and complexes. Any citations are for those, not for the pair itself.

HS6ST2 catalyses a step that follows the step catalysed by HS2ST1 [PMID 9455484, 9535912, 10187838, 10677367, 12492399, 12512855 and 1 more]; SLC35B2 [PMID 8619989, 9535912, 10644753, 12492399, 12512855, 12716889 and 2 more].
HS6ST2 catalyses a step that precedes the step catalysed by HS3ST1 [PMID 9346953, 9535912, 9988767, 12138164, 12492399, 12512855 and 2 more]; HS3ST4 [PMID 9346953, 9535912, 9988767, 12138164, 12492399, 12512855 and 2 more]; HS3ST5 [PMID 9346953, 9535912, 9988767, 12138164, 12492399, 12512855 and 2 more].
HS6ST2 controls consumption of 3'-phosphonato-5'-adenylyl sulfate(4-) [PMID 9535912, 10644753, 12492399, 12512855, 14702039].
HS6ST2 controls production of adenosine 3',5'-bismonophosphate(4-) [PMID 9535912, 10644753, 12492399, 12512855, 14702039].